# small subunit ribosomal protein S30e
KEGG ortholog K02983
Symbol: RP-S30e, RPS30

[Pathways]
  Ribosome (map03010)
  Coronavirus disease - COVID-19 (map05171)

[Functional classification]
  KEGG Orthology (KO) > Brite Hierarchies > Protein families: genetic information processing > Ribosome
  KEGG Orthology (KO) > Brite Hierarchies > Protein families: genetic information processing > Ubiquitin system
  Ribosome > Ribosomal proteins > Eukaryotes > Small subunit
  Ribosome > Ribosomal proteins > Archaea > Small subunit
  Ubiquitin system > Ubiquitins and ubiquitin-like proteins > Ubiquitin-like proteins (UBLs)
  Ribosomal proteins [br01610.html] > Ribosomal proteins in prokaryotes and eukaryotes

[Genes in model organisms]
  Homo sapiens (human): FAU
  Mus musculus (house mouse): Fau
  Drosophila melanogaster (fruit fly): RpS30
  Caenorhabditis elegans (nematode): rps-30
  Saccharomyces cerevisiae (budding yeast): RPS30A, RPS30B
  Arabidopsis thaliana (thale cress): AT2G19750, AT4G29390, AT5G56670
  Rattus norvegicus (rat): 102548890, 102550534, 102553078, Fau, Faul2, Faul1
  Danio rerio (zebrafish): faua, faub
  Schizosaccharomyces pombe (fission yeast): rps3002, rps3001
  Oryza sativa japonica (Japanese rice): 4340273, 9272265

[Cross-references]
  GO: 0022627

[References]
  Baker RT et al. The yeast homolog of mammalian ribosomal protein S30 is expressed from a duplicated gene without a ubiquitin-like protein fusion sequence. Evolutionary implications. J Biol Chem 271:13549-55 (1996) PMID:8662789
